Dexamethasone (part 2 of 6)
Ovis aries, Comparative Toxicogenomics Database, MeSH D003907

- [[Biotin co-treated with Pantothenic Acid co-treated with INS protein co-treated with Dexamethasone co-treated with 1-Methyl-3-isobutylxanthine co-treated with Rosiglitazone] results in increased susceptibility to bisphenol A] which results in decreased expression of CELSR3 mRNA (PMID 35504463)
- [[Biotin co-treated with Pantothenic Acid co-treated with INS protein co-treated with Dexamethasone co-treated with 1-Methyl-3-isobutylxanthine co-treated with Rosiglitazone] results in increased susceptibility to bisphenol A] which results in decreased expression of CEP126 mRNA (PMID 35504463)
- [[Biotin co-treated with Pantothenic Acid co-treated with INS protein co-treated with Dexamethasone co-treated with 1-Methyl-3-isobutylxanthine co-treated with Rosiglitazone] results in increased susceptibility to bisphenol A] which results in decreased expression of CEP85L mRNA (PMID 35504463)
- [[Biotin co-treated with Pantothenic Acid co-treated with INS protein co-treated with Dexamethasone co-treated with 1-Methyl-3-isobutylxanthine co-treated with Rosiglitazone] results in increased susceptibility to bisphenol A] which results in increased expression of CFAP276 mRNA (PMID 35504463)
- [[Biotin co-treated with Pantothenic Acid co-treated with INS protein co-treated with Dexamethasone co-treated with 1-Methyl-3-isobutylxanthine co-treated with Rosiglitazone] results in increased susceptibility to bisphenol A] which results in decreased expression of CHD7 mRNA (PMID 35504463)
- [[Biotin co-treated with Pantothenic Acid co-treated with INS protein co-treated with Dexamethasone co-treated with 1-Methyl-3-isobutylxanthine co-treated with Rosiglitazone] results in increased susceptibility to bisphenol A] which results in decreased expression of CHI3L1 mRNA (PMID 35504463)
- [[Biotin co-treated with Pantothenic Acid co-treated with INS protein co-treated with Dexamethasone co-treated with 1-Methyl-3-isobutylxanthine co-treated with Rosiglitazone] results in increased susceptibility to bisphenol A] which results in decreased expression of CHL1 mRNA (PMID 35504463)
- [[Biotin co-treated with Pantothenic Acid co-treated with INS protein co-treated with Dexamethasone co-treated with 1-Methyl-3-isobutylxanthine co-treated with Rosiglitazone] results in increased susceptibility to bisphenol A] which results in decreased expression of CHN2 mRNA (PMID 35504463)
- [[Biotin co-treated with Pantothenic Acid co-treated with INS protein co-treated with Dexamethasone co-treated with 1-Methyl-3-isobutylxanthine co-treated with Rosiglitazone] results in increased susceptibility to bisphenol A] which results in increased expression of CHPT1 mRNA (PMID 35504463)
- [[Biotin co-treated with Pantothenic Acid co-treated with INS protein co-treated with Dexamethasone co-treated with 1-Methyl-3-isobutylxanthine co-treated with Rosiglitazone] results in increased susceptibility to bisphenol A] which results in increased expression of CHRDL1 mRNA (PMID 35504463)
- [[Biotin co-treated with Pantothenic Acid co-treated with INS protein co-treated with Dexamethasone co-treated with 1-Methyl-3-isobutylxanthine co-treated with Rosiglitazone] results in increased susceptibility to bisphenol A] which results in increased expression of CHRNA5 mRNA (PMID 35504463)
- [[Biotin co-treated with Pantothenic Acid co-treated with INS protein co-treated with Dexamethasone co-treated with 1-Methyl-3-isobutylxanthine co-treated with Rosiglitazone] results in increased susceptibility to bisphenol A] which results in decreased expression of CHST15 mRNA (PMID 35504463)
- [[Biotin co-treated with Pantothenic Acid co-treated with INS protein co-treated with Dexamethasone co-treated with 1-Methyl-3-isobutylxanthine co-treated with Rosiglitazone] results in increased susceptibility to bisphenol A] which results in decreased expression of CIART mRNA (PMID 35504463)
- [[Biotin co-treated with Pantothenic Acid co-treated with INS protein co-treated with Dexamethasone co-treated with 1-Methyl-3-isobutylxanthine co-treated with Rosiglitazone] results in increased susceptibility to bisphenol A] which results in decreased expression of CLMN mRNA (PMID 35504463)
- [[Biotin co-treated with Pantothenic Acid co-treated with INS protein co-treated with Dexamethasone co-treated with 1-Methyl-3-isobutylxanthine co-treated with Rosiglitazone] results in increased susceptibility to bisphenol A] which results in decreased expression of CLOCK mRNA (PMID 35504463)
- [[Biotin co-treated with Pantothenic Acid co-treated with INS protein co-treated with Dexamethasone co-treated with 1-Methyl-3-isobutylxanthine co-treated with Rosiglitazone] results in increased susceptibility to bisphenol A] which results in decreased expression of CNOT6L mRNA (PMID 35504463)
- [[Biotin co-treated with Pantothenic Acid co-treated with INS protein co-treated with Dexamethasone co-treated with 1-Methyl-3-isobutylxanthine co-treated with Rosiglitazone] results in increased susceptibility to bisphenol A] which results in decreased expression of CNR1 mRNA (PMID 35504463)
- [[Biotin co-treated with Pantothenic Acid co-treated with INS protein co-treated with Dexamethasone co-treated with 1-Methyl-3-isobutylxanthine co-treated with Rosiglitazone] results in increased susceptibility to bisphenol A] which results in decreased expression of COL11A1 mRNA (PMID 35504463)
- [[Biotin co-treated with Pantothenic Acid co-treated with INS protein co-treated with Dexamethasone co-treated with 1-Methyl-3-isobutylxanthine co-treated with Rosiglitazone] results in increased susceptibility to bisphenol A] which results in decreased expression of COL12A1 mRNA (PMID 35504463)
- [[Biotin co-treated with Pantothenic Acid co-treated with INS protein co-treated with Dexamethasone co-treated with 1-Methyl-3-isobutylxanthine co-treated with Rosiglitazone] results in increased susceptibility to bisphenol A] which results in decreased expression of COL18A1 mRNA (PMID 35504463)
- [[Biotin co-treated with Pantothenic Acid co-treated with INS protein co-treated with Dexamethasone co-treated with 1-Methyl-3-isobutylxanthine co-treated with Rosiglitazone] results in increased susceptibility to bisphenol A] which results in decreased expression of COL27A1 mRNA (PMID 35504463)
- [[Biotin co-treated with Pantothenic Acid co-treated with INS protein co-treated with Dexamethasone co-treated with 1-Methyl-3-isobutylxanthine co-treated with Rosiglitazone] results in increased susceptibility to bisphenol A] which results in decreased expression of COL4A1 mRNA (PMID 35504463)
- [[Biotin co-treated with Pantothenic Acid co-treated with INS protein co-treated with Dexamethasone co-treated with 1-Methyl-3-isobutylxanthine co-treated with Rosiglitazone] results in increased susceptibility to bisphenol A] which results in decreased expression of COL4A2 mRNA (PMID 35504463)
- [[Biotin co-treated with Pantothenic Acid co-treated with INS protein co-treated with Dexamethasone co-treated with 1-Methyl-3-isobutylxanthine co-treated with Rosiglitazone] results in increased susceptibility to bisphenol A] which results in decreased expression of COL4A4 mRNA (PMID 35504463)
- [[Biotin co-treated with Pantothenic Acid co-treated with INS protein co-treated with Dexamethasone co-treated with 1-Methyl-3-isobutylxanthine co-treated with Rosiglitazone] results in increased susceptibility to bisphenol A] which results in decreased expression of COL4A6 mRNA (PMID 35504463)
- [[Biotin co-treated with Pantothenic Acid co-treated with INS protein co-treated with Dexamethasone co-treated with 1-Methyl-3-isobutylxanthine co-treated with Rosiglitazone] results in increased susceptibility to bisphenol A] which results in decreased expression of COL7A1 mRNA (PMID 35504463)
- [[Biotin co-treated with Pantothenic Acid co-treated with INS protein co-treated with Dexamethasone co-treated with 1-Methyl-3-isobutylxanthine co-treated with Rosiglitazone] results in increased susceptibility to bisphenol A] which results in increased expression of CORO2B mRNA (PMID 35504463)
- [[Biotin co-treated with Pantothenic Acid co-treated with INS protein co-treated with Dexamethasone co-treated with 1-Methyl-3-isobutylxanthine co-treated with Rosiglitazone] results in increased susceptibility to bisphenol A] which results in decreased expression of COXFA4L2 mRNA (PMID 35504463)
- [[Biotin co-treated with Pantothenic Acid co-treated with INS protein co-treated with Dexamethasone co-treated with 1-Methyl-3-isobutylxanthine co-treated with Rosiglitazone] results in increased susceptibility to bisphenol A] which results in decreased expression of CPQ mRNA (PMID 35504463)
- [[Biotin co-treated with Pantothenic Acid co-treated with INS protein co-treated with Dexamethasone co-treated with 1-Methyl-3-isobutylxanthine co-treated with Rosiglitazone] results in increased susceptibility to bisphenol A] which results in decreased expression of CSNK1G1 mRNA (PMID 35504463)
- [[Biotin co-treated with Pantothenic Acid co-treated with INS protein co-treated with Dexamethasone co-treated with 1-Methyl-3-isobutylxanthine co-treated with Rosiglitazone] results in increased susceptibility to bisphenol A] which results in decreased expression of CTDSPL mRNA (PMID 35504463)
- [[Biotin co-treated with Pantothenic Acid co-treated with INS protein co-treated with Dexamethasone co-treated with 1-Methyl-3-isobutylxanthine co-treated with Rosiglitazone] results in increased susceptibility to bisphenol A] which results in decreased expression of CTHRC1 mRNA (PMID 35504463)
- [[Biotin co-treated with Pantothenic Acid co-treated with INS protein co-treated with Dexamethasone co-treated with 1-Methyl-3-isobutylxanthine co-treated with Rosiglitazone] results in increased susceptibility to bisphenol A] which results in decreased expression of CTSS mRNA (PMID 35504463)
- [[Biotin co-treated with Pantothenic Acid co-treated with INS protein co-treated with Dexamethasone co-treated with 1-Methyl-3-isobutylxanthine co-treated with Rosiglitazone] results in increased susceptibility to bisphenol A] which results in decreased expression of CUBN mRNA (PMID 35504463)
- [[Biotin co-treated with Pantothenic Acid co-treated with INS protein co-treated with Dexamethasone co-treated with 1-Methyl-3-isobutylxanthine co-treated with Rosiglitazone] results in increased susceptibility to bisphenol A] which results in increased expression of CYB5A mRNA (PMID 35504463)
- [[Biotin co-treated with Pantothenic Acid co-treated with INS protein co-treated with Dexamethasone co-treated with 1-Methyl-3-isobutylxanthine co-treated with Rosiglitazone] results in increased susceptibility to bisphenol A] which results in decreased expression of CYP24A1 mRNA (PMID 35504463)
- [[Biotin co-treated with Pantothenic Acid co-treated with INS protein co-treated with Dexamethasone co-treated with 1-Methyl-3-isobutylxanthine co-treated with Rosiglitazone] results in increased susceptibility to bisphenol A] which results in decreased expression of DAB2IP mRNA (PMID 35504463)
- [[Biotin co-treated with Pantothenic Acid co-treated with INS protein co-treated with Dexamethasone co-treated with 1-Methyl-3-isobutylxanthine co-treated with Rosiglitazone] results in increased susceptibility to bisphenol A] which results in decreased expression of DCC mRNA (PMID 35504463)
- [[Biotin co-treated with Pantothenic Acid co-treated with INS protein co-treated with Dexamethasone co-treated with 1-Methyl-3-isobutylxanthine co-treated with Rosiglitazone] results in increased susceptibility to bisphenol A] which results in decreased expression of DDI2 mRNA (PMID 35504463)
- [[Biotin co-treated with Pantothenic Acid co-treated with INS protein co-treated with Dexamethasone co-treated with 1-Methyl-3-isobutylxanthine co-treated with Rosiglitazone] results in increased susceptibility to bisphenol A] which results in decreased expression of DENND1B mRNA (PMID 35504463)
- [[Biotin co-treated with Pantothenic Acid co-treated with INS protein co-treated with Dexamethasone co-treated with 1-Methyl-3-isobutylxanthine co-treated with Rosiglitazone] results in increased susceptibility to bisphenol A] which results in decreased expression of DENND1C mRNA (PMID 35504463)
- [[Biotin co-treated with Pantothenic Acid co-treated with INS protein co-treated with Dexamethasone co-treated with 1-Methyl-3-isobutylxanthine co-treated with Rosiglitazone] results in increased susceptibility to bisphenol A] which results in decreased expression of DENND5B mRNA (PMID 35504463)
- [[Biotin co-treated with Pantothenic Acid co-treated with INS protein co-treated with Dexamethasone co-treated with 1-Methyl-3-isobutylxanthine co-treated with Rosiglitazone] results in increased susceptibility to bisphenol A] which results in decreased expression of DGKE mRNA (PMID 35504463)
- [[Biotin co-treated with Pantothenic Acid co-treated with INS protein co-treated with Dexamethasone co-treated with 1-Methyl-3-isobutylxanthine co-treated with Rosiglitazone] results in increased susceptibility to bisphenol A] which results in decreased expression of DGKH mRNA (PMID 35504463)
- [[Biotin co-treated with Pantothenic Acid co-treated with INS protein co-treated with Dexamethasone co-treated with 1-Methyl-3-isobutylxanthine co-treated with Rosiglitazone] results in increased susceptibility to bisphenol A] which results in decreased expression of DKK3 mRNA (PMID 35504463)
- [[Biotin co-treated with Pantothenic Acid co-treated with INS protein co-treated with Dexamethasone co-treated with 1-Methyl-3-isobutylxanthine co-treated with Rosiglitazone] results in increased susceptibility to bisphenol A] which results in decreased expression of DKKL1 mRNA (PMID 35504463)
- [[Biotin co-treated with Pantothenic Acid co-treated with INS protein co-treated with Dexamethasone co-treated with 1-Methyl-3-isobutylxanthine co-treated with Rosiglitazone] results in increased susceptibility to bisphenol A] which results in decreased expression of DNAAF9 mRNA (PMID 35504463)
- [[Biotin co-treated with Pantothenic Acid co-treated with INS protein co-treated with Dexamethasone co-treated with 1-Methyl-3-isobutylxanthine co-treated with Rosiglitazone] results in increased susceptibility to bisphenol A] which results in decreased expression of DNHD1 mRNA (PMID 35504463)
- [[Biotin co-treated with Pantothenic Acid co-treated with INS protein co-treated with Dexamethasone co-treated with 1-Methyl-3-isobutylxanthine co-treated with Rosiglitazone] results in increased susceptibility to bisphenol A] which results in decreased expression of DOCK5 mRNA (PMID 35504463)
- [[Biotin co-treated with Pantothenic Acid co-treated with INS protein co-treated with Dexamethasone co-treated with 1-Methyl-3-isobutylxanthine co-treated with Rosiglitazone] results in increased susceptibility to bisphenol A] which results in decreased expression of DOCK6 mRNA (PMID 35504463)
- [[Biotin co-treated with Pantothenic Acid co-treated with INS protein co-treated with Dexamethasone co-treated with 1-Methyl-3-isobutylxanthine co-treated with Rosiglitazone] results in increased susceptibility to bisphenol A] which results in decreased expression of DOCK8 mRNA (PMID 35504463)
- [[Biotin co-treated with Pantothenic Acid co-treated with INS protein co-treated with Dexamethasone co-treated with 1-Methyl-3-isobutylxanthine co-treated with Rosiglitazone] results in increased susceptibility to bisphenol A] which results in decreased expression of DOK4 mRNA (PMID 35504463)
- [[Biotin co-treated with Pantothenic Acid co-treated with INS protein co-treated with Dexamethasone co-treated with 1-Methyl-3-isobutylxanthine co-treated with Rosiglitazone] results in increased susceptibility to bisphenol A] which results in decreased expression of DPYD mRNA (PMID 35504463)
- [[Biotin co-treated with Pantothenic Acid co-treated with INS protein co-treated with Dexamethasone co-treated with 1-Methyl-3-isobutylxanthine co-treated with Rosiglitazone] results in increased susceptibility to bisphenol A] which results in decreased expression of DSG2 mRNA (PMID 35504463)
- [[Biotin co-treated with Pantothenic Acid co-treated with INS protein co-treated with Dexamethasone co-treated with 1-Methyl-3-isobutylxanthine co-treated with Rosiglitazone] results in increased susceptibility to bisphenol A] which results in decreased expression of DUSP6 mRNA (PMID 35504463)
- [[Biotin co-treated with Pantothenic Acid co-treated with INS protein co-treated with Dexamethasone co-treated with 1-Methyl-3-isobutylxanthine co-treated with Rosiglitazone] results in increased susceptibility to bisphenol A] which results in decreased expression of EBF2 mRNA (PMID 35504463)
- [[Biotin co-treated with Pantothenic Acid co-treated with INS protein co-treated with Dexamethasone co-treated with 1-Methyl-3-isobutylxanthine co-treated with Rosiglitazone] results in increased susceptibility to bisphenol A] which results in decreased expression of ECE1 mRNA (PMID 35504463)
- [[Biotin co-treated with Pantothenic Acid co-treated with INS protein co-treated with Dexamethasone co-treated with 1-Methyl-3-isobutylxanthine co-treated with Rosiglitazone] results in increased susceptibility to bisphenol A] which results in decreased expression of EFNA5 mRNA (PMID 35504463)
- [[Biotin co-treated with Pantothenic Acid co-treated with INS protein co-treated with Dexamethasone co-treated with 1-Methyl-3-isobutylxanthine co-treated with Rosiglitazone] results in increased susceptibility to bisphenol A] which results in decreased expression of ELOVL6 mRNA (PMID 35504463)
- [[Biotin co-treated with Pantothenic Acid co-treated with INS protein co-treated with Dexamethasone co-treated with 1-Methyl-3-isobutylxanthine co-treated with Rosiglitazone] results in increased susceptibility to bisphenol A] which results in decreased expression of ENDOD1 mRNA (PMID 35504463)
- [[Biotin co-treated with Pantothenic Acid co-treated with INS protein co-treated with Dexamethasone co-treated with 1-Methyl-3-isobutylxanthine co-treated with Rosiglitazone] results in increased susceptibility to bisphenol A] which affects the expression of ENPP2 mRNA (PMID 35504463)
- [[Biotin co-treated with Pantothenic Acid co-treated with INS protein co-treated with Dexamethasone co-treated with 1-Methyl-3-isobutylxanthine co-treated with Rosiglitazone] results in increased susceptibility to bisphenol A] which results in decreased expression of EPB41L1 mRNA (PMID 35504463)
- [[Biotin co-treated with Pantothenic Acid co-treated with INS protein co-treated with Dexamethasone co-treated with 1-Methyl-3-isobutylxanthine co-treated with Rosiglitazone] results in increased susceptibility to bisphenol A] which results in decreased expression of EPB41L3 mRNA (PMID 35504463)
- [[Biotin co-treated with Pantothenic Acid co-treated with INS protein co-treated with Dexamethasone co-treated with 1-Methyl-3-isobutylxanthine co-treated with Rosiglitazone] results in increased susceptibility to bisphenol A] which results in decreased expression of EPB41L4A mRNA (PMID 35504463)
- [[Biotin co-treated with Pantothenic Acid co-treated with INS protein co-treated with Dexamethasone co-treated with 1-Methyl-3-isobutylxanthine co-treated with Rosiglitazone] results in increased susceptibility to bisphenol A] which results in decreased expression of EPB41L5 mRNA (PMID 35504463)
- [[Biotin co-treated with Pantothenic Acid co-treated with INS protein co-treated with Dexamethasone co-treated with 1-Methyl-3-isobutylxanthine co-treated with Rosiglitazone] results in increased susceptibility to bisphenol A] which results in decreased expression of EPHA2 mRNA (PMID 35504463)
- [[Biotin co-treated with Pantothenic Acid co-treated with INS protein co-treated with Dexamethasone co-treated with 1-Methyl-3-isobutylxanthine co-treated with Rosiglitazone] results in increased susceptibility to bisphenol A] which results in decreased expression of EPHB2 mRNA (PMID 35504463)
- [[Biotin co-treated with Pantothenic Acid co-treated with INS protein co-treated with Dexamethasone co-treated with 1-Methyl-3-isobutylxanthine co-treated with Rosiglitazone] results in increased susceptibility to bisphenol A] which results in decreased expression of ERMP1 mRNA (PMID 35504463)
- [[Biotin co-treated with Pantothenic Acid co-treated with INS protein co-treated with Dexamethasone co-treated with 1-Methyl-3-isobutylxanthine co-treated with Rosiglitazone] results in increased susceptibility to bisphenol A] which results in decreased expression of ERN1 mRNA (PMID 35504463)
- [[Biotin co-treated with Pantothenic Acid co-treated with INS protein co-treated with Dexamethasone co-treated with 1-Methyl-3-isobutylxanthine co-treated with Rosiglitazone] results in increased susceptibility to bisphenol A] which results in decreased expression of ERO1A mRNA (PMID 35504463)
- [[Biotin co-treated with Pantothenic Acid co-treated with INS protein co-treated with Dexamethasone co-treated with 1-Methyl-3-isobutylxanthine co-treated with Rosiglitazone] results in increased susceptibility to bisphenol A] which results in decreased expression of ERRFI1 mRNA (PMID 35504463)
- [[Biotin co-treated with Pantothenic Acid co-treated with INS protein co-treated with Dexamethasone co-treated with 1-Methyl-3-isobutylxanthine co-treated with Rosiglitazone] results in increased susceptibility to bisphenol A] which results in increased expression of F2R mRNA (PMID 35504463)
- [[Biotin co-treated with Pantothenic Acid co-treated with INS protein co-treated with Dexamethasone co-treated with 1-Methyl-3-isobutylxanthine co-treated with Rosiglitazone] results in increased susceptibility to bisphenol A] which results in increased expression of FABP4 mRNA (PMID 35504463)
- [[Biotin co-treated with Pantothenic Acid co-treated with INS protein co-treated with Dexamethasone co-treated with 1-Methyl-3-isobutylxanthine co-treated with Rosiglitazone] results in increased susceptibility to bisphenol A] which results in decreased expression of FAM117B mRNA (PMID 35504463)
- [[Biotin co-treated with Pantothenic Acid co-treated with INS protein co-treated with Dexamethasone co-treated with 1-Methyl-3-isobutylxanthine co-treated with Rosiglitazone] results in increased susceptibility to bisphenol A] which results in decreased expression of FAM184A mRNA (PMID 35504463)
- [[Biotin co-treated with Pantothenic Acid co-treated with INS protein co-treated with Dexamethasone co-treated with 1-Methyl-3-isobutylxanthine co-treated with Rosiglitazone] results in increased susceptibility to bisphenol A] which results in decreased expression of FAM20A mRNA (PMID 35504463)
- [[Biotin co-treated with Pantothenic Acid co-treated with INS protein co-treated with Dexamethasone co-treated with 1-Methyl-3-isobutylxanthine co-treated with Rosiglitazone] results in increased susceptibility to bisphenol A] which results in decreased expression of FARP1 mRNA (PMID 35504463)
- [[Biotin co-treated with Pantothenic Acid co-treated with INS protein co-treated with Dexamethasone co-treated with 1-Methyl-3-isobutylxanthine co-treated with Rosiglitazone] results in increased susceptibility to bisphenol A] which results in decreased expression of FBN2 mRNA (PMID 35504463)
- [[Biotin co-treated with Pantothenic Acid co-treated with INS protein co-treated with Dexamethasone co-treated with 1-Methyl-3-isobutylxanthine co-treated with Rosiglitazone] results in increased susceptibility to bisphenol A] which results in decreased expression of FGD3 mRNA (PMID 35504463)
- [[Biotin co-treated with Pantothenic Acid co-treated with INS protein co-treated with Dexamethasone co-treated with 1-Methyl-3-isobutylxanthine co-treated with Rosiglitazone] results in increased susceptibility to bisphenol A] which results in decreased expression of FGF11 mRNA (PMID 35504463)
- [[Biotin co-treated with Pantothenic Acid co-treated with INS protein co-treated with Dexamethasone co-treated with 1-Methyl-3-isobutylxanthine co-treated with Rosiglitazone] results in increased susceptibility to bisphenol A] which results in decreased expression of FGFR4 mRNA (PMID 35504463)
- [[Biotin co-treated with Pantothenic Acid co-treated with INS protein co-treated with Dexamethasone co-treated with 1-Methyl-3-isobutylxanthine co-treated with Rosiglitazone] results in increased susceptibility to bisphenol A] which results in decreased expression of FIBIN mRNA (PMID 35504463)
- [[Biotin co-treated with Pantothenic Acid co-treated with INS protein co-treated with Dexamethasone co-treated with 1-Methyl-3-isobutylxanthine co-treated with Rosiglitazone] results in increased susceptibility to bisphenol A] which results in decreased expression of FNDC1 mRNA (PMID 35504463)
- [[Biotin co-treated with Pantothenic Acid co-treated with INS protein co-treated with Dexamethasone co-treated with 1-Methyl-3-isobutylxanthine co-treated with Rosiglitazone] results in increased susceptibility to bisphenol A] which results in decreased expression of FRAS1 mRNA (PMID 35504463)
- [[Biotin co-treated with Pantothenic Acid co-treated with INS protein co-treated with Dexamethasone co-treated with 1-Methyl-3-isobutylxanthine co-treated with Rosiglitazone] results in increased susceptibility to bisphenol A] which results in decreased expression of FRMD4A mRNA (PMID 35504463)
- [[Biotin co-treated with Pantothenic Acid co-treated with INS protein co-treated with Dexamethasone co-treated with 1-Methyl-3-isobutylxanthine co-treated with Rosiglitazone] results in increased susceptibility to bisphenol A] which results in decreased expression of FRY mRNA (PMID 35504463)
- [[Biotin co-treated with Pantothenic Acid co-treated with INS protein co-treated with Dexamethasone co-treated with 1-Methyl-3-isobutylxanthine co-treated with Rosiglitazone] results in increased susceptibility to bisphenol A] which results in decreased expression of FZD6 mRNA (PMID 35504463)
- [[Biotin co-treated with Pantothenic Acid co-treated with INS protein co-treated with Dexamethasone co-treated with 1-Methyl-3-isobutylxanthine co-treated with Rosiglitazone] results in increased susceptibility to bisphenol A] which results in decreased expression of GALNT10 mRNA (PMID 35504463)
- [[Biotin co-treated with Pantothenic Acid co-treated with INS protein co-treated with Dexamethasone co-treated with 1-Methyl-3-isobutylxanthine co-treated with Rosiglitazone] results in increased susceptibility to bisphenol A] which results in decreased expression of GAN mRNA (PMID 35504463)
